Candidate Homo sapiens genes, from OCR of the figure and alias matching: RPL23

Caption: Amino acid synthesis pathways present in the endosymbiont of Trichoplax sp. H2. The symbiont’s genome has retained only few pathway genes for de-novo synthesis from metabolic intermediates. Most remarkable is the retained capability to synthesize the essential amino acids lysine and threonine.
Paper: Genome analyses of a placozoan rickettsial endosymbiont show a combination of mutualistic and parasitic traits. Kai Kamm, et al. Sci Rep. 2019;9:17561. PMC6879607, Figure 2
Pathway figure: Amino acid synthesis pathways present in the endosymbiont of Trichoplax sp
